Cell cycle trials in Salamanca
Cell cycle trials in Salamanca. Jonathon Pines. EMBO Rep. 2002 Jan 15;3(1):17-21. PMC1083933, F2

Fig. 2. Model for the signalling pathways that act at different stages of Xenopus meiotic maturation in response to progesterone. RINGO–CDK1 complexes stimulate the transition between G2 and meiosis (M) I, whereas cyclin–CDK1 complexes are required for the transition between MI and MII under the influence of Cdc25 and Myt1. The MAP kinase pathway arrests cells in MII in response to activation by mos, possibly through stimulating Bub1. Fertilization is required to release the cells from this arrest.

Text mining of the figure suggests these Homo sapiens genes: MOS, CCNB1, CDK1, MYT1, BUB1
